Digalactosylceramide (Homo sapiens): relations recorded in Recon X
The pairs below are inferred automatically from reactions and complexes. Any citations are for those, not for the pair itself.

Digalactosylceramide is produced from N-acyl-beta-D-galactosylsphingosine [PMID 7930586]; UDP-D-galactose(2-) [PMID 7930586].
Digalactosylceramide is used to produce D-galactopyranose [PMID 2836863, 11775551, 11828341, 15003450]; N-acyl-beta-D-galactosylsphingosine [PMID 2836863, 11775551, 11828341, 15003450]; adenosine 3',5'-bismonophosphate(4-) [PMID 9030544].
Digalactosylceramide reacts with 3'-phosphonato-5'-adenylyl sulfate(4-) [PMID 9030544].